Flrt2
Organism: Mus musculus
Protein name: Leucine-rich repeat transmembrane protein FLRT2

Ligands in cell-cell communication lists:
- Flrt2 (Leucine-rich repeat transmembrane protein FLRT2): listed by CellChatDB v2, ConnectomeDB2025; FLRT signalling; cell-cell contact; inferred from the human pair; PMID 27091502, 16440004
- Fn1 (Fibronectin): listed by CellTalkDB, ConnectomeDB2025; PMID 24585683
- Unc5a (Netrin receptor UNC5A): listed by ConnectomeDB2025; PMID 26633812
- Unc5b (Netrin receptor UNC5B): listed by ConnectomeDB2025; PMID 21673655, 26633812
- Unc5c (Netrin receptor UNC5C): listed by ConnectomeDB2025; PMID 26633812
- Unc5d (Netrin receptor UNC5D): listed by ConnectomeDB2025; PMID 21673655, 26633812